1-Methyl-3-isobutylxanthine (part 34 of 34)
Homo sapiens, Comparative Toxicogenomics Database, MeSH D015056

- [Rosiglitazone co-treated with TF protein co-treated with INS protein co-treated with Dexamethasone co-treated with 1-Methyl-3-isobutylxanthine co-treated with Hydrocortisone co-treated with Triiodothyronine] results in increased lipid droplet formation, in Mesenchymal Stem Cells (PMID 33476690)
- Rosmarinic Acid inhibits the reaction [[Rosiglitazone co-treated with TF protein co-treated with INS protein co-treated with Dexamethasone co-treated with 1-Methyl-3-isobutylxanthine co-treated with Hydrocortisone co-treated with Triiodothyronine] results in increased lipid droplet formation], in Mesenchymal Stem Cells (PMID 33476690)
- tributyltin promotes the reaction [[Dexamethasone co-treated with 1-Methyl-3-isobutylxanthine co-treated with INS protein] results in increased lipid droplet formation], in Bone Marrow, Mesenchymal Stem Cells, Cells, Cultured (PMID 31016361, 34864131)
- tributyltin promotes the reaction [[Glucose co-treated with Dexamethasone co-treated with 1-Methyl-3-isobutylxanthine co-treated with INS1 protein] results in increased lipid droplet formation], in Bone Marrow, Mesenchymal Stem Cells, Cells, Cultured (PMID 32407875)
- bisphenol AF promotes the reaction [[[INS protein co-treated with 1-Methyl-3-isobutylxanthine co-treated with Dexamethasone co-treated with Rosiglitazone] affects lipid metabolic process] which results in increased abundance of Lipids], in Cells, Cultured (PMID 31596606)
- [INS protein co-treated with 1-Methyl-3-isobutylxanthine co-treated with Dexamethasone co-treated with Rosiglitazone] affects lipid metabolic process, in Cells, Cultured (PMID 31596606)
- [[INS protein co-treated with 1-Methyl-3-isobutylxanthine co-treated with Dexamethasone co-treated with Rosiglitazone] affects lipid metabolic process] which results in increased abundance of Lipids, in Cells, Cultured (PMID 31596606)
- Rosiglitazone promotes the reaction [[Dexamethasone co-treated with 1-Methyl-3-isobutylxanthine co-treated with Indomethacin] results in increased lipid storage], in Mesenchymal Stem Cells (PMID 30382123)
- 1-Methyl-3-isobutylxanthine inhibits the reaction [Adenosine Diphosphate results in increased manganese ion transmembrane transport], in Blood Platelets, Cells, Cultured (PMID 2125206)
- 1-Methyl-3-isobutylxanthine inhibits the reaction [Platelet Activating Factor results in increased manganese ion transmembrane transport], in Blood Platelets, Cells, Cultured (PMID 2125206)
- [acetyl methyl tetramethyl tetralin co-treated with Biotin co-treated with Pantothenic Acid co-treated with Dexamethasone co-treated with INS1 protein co-treated with 1-Methyl-3-isobutylxanthine co-treated with Thyroxine co-treated with TF protein] results in decreased mitochondrion organization, in Adipocytes, Cells, Cultured (PMID 34323617)
- [[acetyl methyl tetramethyl tetralin co-treated with Biotin co-treated with Pantothenic Acid co-treated with Dexamethasone co-treated with INS1 protein co-treated with 1-Methyl-3-isobutylxanthine co-treated with Thyroxine co-treated with TF protein] results in decreased mitochondrion organization] which results in decreased expression of SDHA protein, in Adipocytes, Cells, Cultured (PMID 34323617)
- [quinoxyfen co-treated with Biotin co-treated with Pantothenic Acid co-treated with Dexamethasone co-treated with INS1 protein co-treated with 1-Methyl-3-isobutylxanthine co-treated with Thyroxine co-treated with TF protein] results in decreased mitochondrion organization, in Adipocytes, Cells, Cultured (PMID 34323617)
- [[quinoxyfen co-treated with Biotin co-treated with Pantothenic Acid co-treated with Dexamethasone co-treated with INS1 protein co-treated with 1-Methyl-3-isobutylxanthine co-treated with Thyroxine co-treated with TF protein] results in decreased mitochondrion organization] which results in decreased expression of SDHA protein, in Adipocytes, Cells, Cultured (PMID 34323617)
- 1-Methyl-3-isobutylxanthine results in increased negative regulation of cyclic-nucleotide phosphodiesterase activity, in Neutrophils, Cells, Cultured (PMID 8549643)
- [1-Methyl-3-isobutylxanthine results in increased negative regulation of cyclic-nucleotide phosphodiesterase activity] promotes the reaction [Dinoprostone results in increased abundance of Cyclic AMP], in Neutrophils, Cells, Cultured (PMID 8549643)
- [17 alpha-Hydroxyprogesterone Caproate co-treated with Rosiglitazone co-treated with 1-Methyl-3-isobutylxanthine co-treated with INS protein] results in increased negative regulation of fat cell differentiation, in Subcutaneous Fat, Stem Cells, Cells, Cultured (PMID 29782964)
- [17-alpha-Hydroxyprogesterone co-treated with Rosiglitazone co-treated with 1-Methyl-3-isobutylxanthine co-treated with INS protein] results in increased negative regulation of fat cell differentiation, in Subcutaneous Fat, Stem Cells, Cells, Cultured (PMID 29782964)
- [Cyproterone Acetate co-treated with Rosiglitazone co-treated with 1-Methyl-3-isobutylxanthine co-treated with INS protein] results in increased negative regulation of fat cell differentiation, in Subcutaneous Fat, Stem Cells, Cells, Cultured (PMID 29782964)
- [Mifepristone co-treated with Rosiglitazone co-treated with 1-Methyl-3-isobutylxanthine co-treated with INS protein] results in increased negative regulation of fat cell differentiation, in Subcutaneous Fat, Stem Cells, Cells, Cultured (PMID 29782964)
- [Norethindrone co-treated with Rosiglitazone co-treated with 1-Methyl-3-isobutylxanthine co-treated with INS protein] results in increased negative regulation of fat cell differentiation, in Subcutaneous Fat, Stem Cells, Cells, Cultured (PMID 29782964)
- [Norgestrel co-treated with Rosiglitazone co-treated with 1-Methyl-3-isobutylxanthine co-treated with INS protein] results in increased negative regulation of fat cell differentiation, in Subcutaneous Fat, Stem Cells, Cells, Cultured (PMID 29782964)
- [Spironolactone co-treated with Rosiglitazone co-treated with 1-Methyl-3-isobutylxanthine co-treated with INS protein] results in increased negative regulation of fat cell differentiation, in Subcutaneous Fat, Stem Cells, Cells, Cultured (PMID 29782964)
- [1-Methyl-3-isobutylxanthine co-treated with Dexamethasone co-treated with INS protein] results in increased negative regulation of hepatic stellate cell activation, in Hepatic Stellate Cells, Cell Line (PMID 26806094)
- 1-Methyl-3-isobutylxanthine results in increased negative regulation of NF-kappaB transcription factor activity, in Neuroglia, Cell Line, Tumor (PMID 23872422)
- 1-Methyl-3-isobutylxanthine results in increased negative regulation of NF-kappaB transcription factor activity, in HeLa Cells (PMID 23872422)
- [Bucladesine co-treated with 1-Methyl-3-isobutylxanthine co-treated with EGF protein co-treated with FGF2 protein co-treated with NGF protein co-treated with BDNF protein] results in increased neuron projection morphogenesis, in Dental Pulp, Adult Stem Cells, Cells, Cultured (PMID 29698629)
- [Dexamethasone co-treated with INS protein co-treated with 1-Methyl-3-isobutylxanthine co-treated with Pantothenic Acid co-treated with Biotin] results in increased positive regulation of cell fate commitment, in Adipose Tissue, White, Stromal Cells (PMID 30133442)
- [[Dexamethasone co-treated with INS protein co-treated with 1-Methyl-3-isobutylxanthine co-treated with Pantothenic Acid co-treated with Biotin] results in increased positive regulation of cell fate commitment] which results in increased white fat cell differentiation, in Adipose Tissue, White, Stromal Cells (PMID 30133442)
- 1-Methyl-3-isobutylxanthine results in decreased positive regulation of cyclic-nucleotide phosphodiesterase activity, in Neutrophils, Cells, Cultured (PMID 21457779)
- [1-Methyl-3-isobutylxanthine results in decreased positive regulation of cyclic-nucleotide phosphodiesterase activity] which results in increased abundance of Cyclic AMP, in Neutrophils, Cells, Cultured (PMID 21457779)
- [1-Methyl-3-isobutylxanthine results in decreased positive regulation of cyclic-nucleotide phosphodiesterase activity] which results in increased abundance of Cyclic GMP, in Neutrophils, Cells, Cultured (PMID 21457779)
- [1-Methyl-3-isobutylxanthine co-treated with Dexamethasone co-treated with INS protein] results in increased positive regulation of fat cell differentiation, in 3T3-L1 Cells (PMID 26200599)
- Bismuth inhibits the reaction [[INS protein co-treated with Dexamethasone co-treated with Indomethacin co-treated with 1-Methyl-3-isobutylxanthine] results in increased positive regulation of fat cell differentiation], in Adipose Tissue, Mesenchymal Stem Cells (PMID 34560244)
- Cannabidiol analog promotes the reaction [[Dexamethasone co-treated with 1-Methyl-3-isobutylxanthine co-treated with Indomethacin] results in increased positive regulation of fat cell differentiation], in Mesenchymal Stem Cells, Cells, Cultured (PMID 30382123)
- [Corticosterone co-treated with Rosiglitazone co-treated with 1-Methyl-3-isobutylxanthine co-treated with INS protein] results in increased positive regulation of fat cell differentiation, in Subcutaneous Fat, Stem Cells, Cells, Cultured (PMID 29782964)
- [dexamethasone 21-phosphate co-treated with Rosiglitazone co-treated with 1-Methyl-3-isobutylxanthine co-treated with INS protein] results in increased positive regulation of fat cell differentiation, in Subcutaneous Fat, Stem Cells, Cells, Cultured (PMID 29782964)
- [Dexamethasone co-treated with 1-Methyl-3-isobutylxanthine co-treated with Indomethacin] results in increased positive regulation of fat cell differentiation, in Mesenchymal Stem Cells, Cells, Cultured (PMID 30382123)
- [Dexamethasone co-treated with INS protein co-treated with 1-Methyl-3-isobutylxanthine] results in increased positive regulation of fat cell differentiation, in Adipocytes, Multipotent Stem Cells, Cell Line (PMID 25617244)
- [Dexamethasone co-treated with Rosiglitazone co-treated with 1-Methyl-3-isobutylxanthine co-treated with INS protein] results in increased positive regulation of fat cell differentiation, in Subcutaneous Fat, Stem Cells, Cells, Cultured (PMID 29782964)
- Dichlorodiphenyl Dichloroethylene promotes the reaction [[1-Methyl-3-isobutylxanthine co-treated with Dexamethasone co-treated with INS protein] results in increased positive regulation of fat cell differentiation], in 3T3-L1 Cells (PMID 26200599)
- [INS protein co-treated with Dexamethasone co-treated with 1-Methyl-3-isobutylxanthine co-treated with Indomethacin] results in increased positive regulation of fat cell differentiation, in Gingiva, Mesenchymal Stem Cells, Cells, Cultured (PMID 27714895)
- [INS protein co-treated with Dexamethasone co-treated with Indomethacin co-treated with 1-Methyl-3-isobutylxanthine] results in increased positive regulation of fat cell differentiation, in Adipose Tissue, Mesenchymal Stem Cells (PMID 34560244)
- [Melengestrol Acetate co-treated with Rosiglitazone co-treated with 1-Methyl-3-isobutylxanthine co-treated with INS protein] results in increased positive regulation of fat cell differentiation, in Subcutaneous Fat, Stem Cells, Cells, Cultured (PMID 29782964)
- [Prednisone co-treated with Rosiglitazone co-treated with 1-Methyl-3-isobutylxanthine co-treated with INS protein] results in increased positive regulation of fat cell differentiation, in Subcutaneous Fat, Stem Cells, Cells, Cultured (PMID 29782964)
- Rosiglitazone promotes the reaction [[Dexamethasone co-treated with 1-Methyl-3-isobutylxanthine co-treated with Indomethacin] results in increased positive regulation of fat cell differentiation], in Mesenchymal Stem Cells (PMID 30382123)
- [Triamcinolone co-treated with Rosiglitazone co-treated with 1-Methyl-3-isobutylxanthine co-treated with INS protein] results in increased positive regulation of fat cell differentiation, in Subcutaneous Fat, Stem Cells, Cells, Cultured (PMID 29782964)
- Cannabidiol analog inhibits the reaction [[Dexamethasone co-treated with 1-Methyl-3-isobutylxanthine co-treated with Indomethacin] results in increased positive regulation of fat cell proliferation], in Mesenchymal Stem Cells, Cells, Cultured (PMID 30382123)
- [Dexamethasone co-treated with 1-Methyl-3-isobutylxanthine co-treated with Indomethacin] results in increased positive regulation of fat cell proliferation, in Mesenchymal Stem Cells, Cells, Cultured (PMID 30382123)
- [1-Methyl-3-isobutylxanthine co-treated with Dexamethasone co-treated with INS protein] inhibits the reaction [TGFB1 protein results in increased positive regulation of hepatic stellate cell activation], in Hepatic Stellate Cells, Cell Line (PMID 26435214, 26806094)
- SIRT1 protein promotes the reaction [[1-Methyl-3-isobutylxanthine co-treated with Dexamethasone co-treated with INS protein] inhibits the reaction [TGFB1 protein results in increased positive regulation of hepatic stellate cell activation]], in Hepatic Stellate Cells, Cell Line (PMID 26435214)
- 1-Methyl-3-isobutylxanthine results in increased positive regulation of intracellular estrogen receptor signaling pathway, in Mammary Glands, Human, Cell Line, Tumor (PMID 28711546)
- 1-Methyl-3-isobutylxanthine results in increased positive regulation of lipid catabolic process, in Adipocytes, Cells, Cultured (PMID 30971429)
- [17 alpha-Hydroxyprogesterone Caproate co-treated with Rosiglitazone co-treated with 1-Methyl-3-isobutylxanthine co-treated with INS protein] results in increased positive regulation of lipid storage, in Subcutaneous Fat, Stem Cells, Cells, Cultured (PMID 29782964)
- 17 alpha-Hydroxyprogesterone Caproate inhibits the reaction [[Dexamethasone co-treated with Rosiglitazone co-treated with 1-Methyl-3-isobutylxanthine co-treated with INS protein] results in increased positive regulation of lipid storage], in Subcutaneous Fat, Stem Cells, Cells, Cultured (PMID 29782964)
- [17-alpha-Hydroxyprogesterone co-treated with Rosiglitazone co-treated with 1-Methyl-3-isobutylxanthine co-treated with INS protein] results in increased positive regulation of lipid storage, in Subcutaneous Fat, Stem Cells, Cells, Cultured (PMID 29782964)
- 17-alpha-Hydroxyprogesterone inhibits the reaction [[Dexamethasone co-treated with Rosiglitazone co-treated with 1-Methyl-3-isobutylxanthine co-treated with INS protein] results in increased positive regulation of lipid storage], in Subcutaneous Fat, Stem Cells, Cells, Cultured (PMID 29782964)
- 2-chloro-5-nitrobenzanilide inhibits the reaction [[Dexamethasone co-treated with Rosiglitazone co-treated with 1-Methyl-3-isobutylxanthine co-treated with INS protein] results in increased positive regulation of lipid storage], in Subcutaneous Fat, Stem Cells, Cells, Cultured (PMID 29782964)
- 4'-cyanobiphenyl-4-sulfonic acid (6-aminopyridin-2-yl)amide inhibits the reaction [[Prednisone co-treated with Rosiglitazone co-treated with 1-Methyl-3-isobutylxanthine co-treated with INS protein] results in increased positive regulation of lipid storage], in Subcutaneous Fat, Stem Cells, Cells, Cultured (PMID 29782964)
- Bismuth inhibits the reaction [[INS protein co-treated with Dexamethasone co-treated with Indomethacin co-treated with 1-Methyl-3-isobutylxanthine] results in increased positive regulation of lipid storage], in Adipose Tissue, Mesenchymal Stem Cells (PMID 34560244)
- Cannabidiol analog promotes the reaction [[Dexamethasone co-treated with 1-Methyl-3-isobutylxanthine co-treated with Indomethacin] results in increased positive regulation of lipid storage], in Mesenchymal Stem Cells, Cells, Cultured (PMID 30382123)
- [Corticosterone co-treated with Rosiglitazone co-treated with 1-Methyl-3-isobutylxanthine co-treated with INS protein] results in increased positive regulation of lipid storage, in Subcutaneous Fat, Stem Cells, Cells, Cultured (PMID 29782964)
- [Cyproterone Acetate co-treated with Rosiglitazone co-treated with 1-Methyl-3-isobutylxanthine co-treated with INS protein] results in increased positive regulation of lipid storage, in Subcutaneous Fat, Stem Cells, Cells, Cultured (PMID 29782964)
- Cyproterone Acetate inhibits the reaction [[Dexamethasone co-treated with Rosiglitazone co-treated with 1-Methyl-3-isobutylxanthine co-treated with INS protein] results in increased positive regulation of lipid storage], in Subcutaneous Fat, Stem Cells, Cells, Cultured (PMID 29782964)
- [dexamethasone 21-phosphate co-treated with Rosiglitazone co-treated with 1-Methyl-3-isobutylxanthine co-treated with INS protein] results in increased positive regulation of lipid storage, in Subcutaneous Fat, Stem Cells, Cells, Cultured (PMID 29782964)
- [Dexamethasone co-treated with 1-Methyl-3-isobutylxanthine co-treated with Indomethacin] results in increased positive regulation of lipid storage, in Mesenchymal Stem Cells, Cells, Cultured (PMID 30382123)
- [Dexamethasone co-treated with Rosiglitazone co-treated with 1-Methyl-3-isobutylxanthine co-treated with INS protein] results in increased positive regulation of lipid storage, in Subcutaneous Fat, Stem Cells, Cells, Cultured (PMID 29782964)
- Equilin inhibits the reaction [[Dexamethasone co-treated with Rosiglitazone co-treated with 1-Methyl-3-isobutylxanthine co-treated with INS protein] results in increased positive regulation of lipid storage], in Subcutaneous Fat, Stem Cells, Cells, Cultured (PMID 29782964)
- [Hydrocortisone co-treated with Rosiglitazone co-treated with 1-Methyl-3-isobutylxanthine co-treated with INS protein] results in increased positive regulation of lipid storage, in Subcutaneous Fat, Stem Cells, Cells, Cultured (PMID 29782964)
- [INS protein co-treated with Dexamethasone co-treated with Indomethacin co-treated with 1-Methyl-3-isobutylxanthine] results in increased positive regulation of lipid storage, in Adipose Tissue, Mesenchymal Stem Cells (PMID 34560244)
- [Melengestrol Acetate co-treated with Rosiglitazone co-treated with 1-Methyl-3-isobutylxanthine co-treated with INS protein] results in increased positive regulation of lipid storage, in Subcutaneous Fat, Stem Cells, Cells, Cultured (PMID 29782964)
- Mifepristone inhibits the reaction [[Corticosterone co-treated with Rosiglitazone co-treated with 1-Methyl-3-isobutylxanthine co-treated with INS protein] results in increased positive regulation of lipid storage], in Subcutaneous Fat, Stem Cells, Cells, Cultured (PMID 29782964)
- Mifepristone inhibits the reaction [[dexamethasone 21-phosphate co-treated with Rosiglitazone co-treated with 1-Methyl-3-isobutylxanthine co-treated with INS protein] results in increased positive regulation of lipid storage], in Subcutaneous Fat, Stem Cells, Cells, Cultured (PMID 29782964)
- Mifepristone inhibits the reaction [[Dexamethasone co-treated with Rosiglitazone co-treated with 1-Methyl-3-isobutylxanthine co-treated with INS protein] results in increased positive regulation of lipid storage], in Subcutaneous Fat, Stem Cells, Cells, Cultured (PMID 29782964)
- Mifepristone inhibits the reaction [[Melengestrol Acetate co-treated with Rosiglitazone co-treated with 1-Methyl-3-isobutylxanthine co-treated with INS protein] results in increased positive regulation of lipid storage], in Subcutaneous Fat, Stem Cells, Cells, Cultured (PMID 29782964)
- Mifepristone inhibits the reaction [[Prednisone co-treated with Rosiglitazone co-treated with 1-Methyl-3-isobutylxanthine co-treated with INS protein] results in increased positive regulation of lipid storage], in Subcutaneous Fat, Stem Cells, Cells, Cultured (PMID 29782964)
- Mifepristone inhibits the reaction [[Triamcinolone co-treated with Rosiglitazone co-treated with 1-Methyl-3-isobutylxanthine co-treated with INS protein] results in increased positive regulation of lipid storage], in Subcutaneous Fat, Stem Cells, Cells, Cultured (PMID 29782964)
- [Norethindrone co-treated with Rosiglitazone co-treated with 1-Methyl-3-isobutylxanthine co-treated with INS protein] results in increased positive regulation of lipid storage, in Subcutaneous Fat, Stem Cells, Cells, Cultured (PMID 29782964)
- Norethindrone inhibits the reaction [[Dexamethasone co-treated with Rosiglitazone co-treated with 1-Methyl-3-isobutylxanthine co-treated with INS protein] results in increased positive regulation of lipid storage], in Subcutaneous Fat, Stem Cells, Cells, Cultured (PMID 29782964)
- Norgestrel inhibits the reaction [[Dexamethasone co-treated with Rosiglitazone co-treated with 1-Methyl-3-isobutylxanthine co-treated with INS protein] results in increased positive regulation of lipid storage], in Subcutaneous Fat, Stem Cells, Cells, Cultured (PMID 29782964)
- [Prednisone co-treated with Rosiglitazone co-treated with 1-Methyl-3-isobutylxanthine co-treated with INS protein] results in increased positive regulation of lipid storage, in Subcutaneous Fat, Stem Cells, Cells, Cultured (PMID 29782964)
- Spironolactone inhibits the reaction [[Dexamethasone co-treated with Rosiglitazone co-treated with 1-Methyl-3-isobutylxanthine co-treated with INS protein] results in increased positive regulation of lipid storage], in Subcutaneous Fat, Stem Cells, Cells, Cultured (PMID 29782964)
- [Triamcinolone co-treated with Rosiglitazone co-treated with 1-Methyl-3-isobutylxanthine co-treated with INS protein] results in increased positive regulation of lipid storage, in Subcutaneous Fat, Stem Cells, Cells, Cultured (PMID 29782964)
- [Bucladesine co-treated with 1-Methyl-3-isobutylxanthine co-treated with EGF protein co-treated with FGF2 protein co-treated with NGF protein co-treated with BDNF protein] results in increased positive regulation of neuron differentiation, in Dental Pulp, Adult Stem Cells, Cells, Cultured (PMID 29698629)
- [1-Methyl-3-isobutylxanthine co-treated with Dinoprostone] inhibits the reaction [N-Formylmethionine Leucyl-Phenylalanine results in increased positive regulation of neutrophil degranulation], in Neutrophils, Cells, Cultured (PMID 8549643)
- 1-Methyl-3-isobutylxanthine inhibits the reaction [Adenosine Diphosphate results in increased positive regulation of release of sequestered calcium ion into cytosol], in Blood Platelets, Cells, Cultured (PMID 2125206)
- 1-Methyl-3-isobutylxanthine inhibits the reaction [F2 protein results in increased positive regulation of release of sequestered calcium ion into cytosol], in Blood Platelets, Cells, Cultured (PMID 2125206)
- 1-Methyl-3-isobutylxanthine inhibits the reaction [Platelet Activating Factor results in increased positive regulation of release of sequestered calcium ion into cytosol], in Blood Platelets, Cells, Cultured (PMID 2125206)
- [1-Methyl-3-isobutylxanthine co-treated with Dexamethasone co-treated with INS protein] results in increased positive regulation of sequestering of triglyceride, in 3T3-L1 Cells (PMID 26200599)
- Dichlorodiphenyl Dichloroethylene promotes the reaction [[1-Methyl-3-isobutylxanthine co-treated with Dexamethasone co-treated with INS protein] results in increased positive regulation of sequestering of triglyceride], in 3T3-L1 Cells (PMID 26200599)
- [Dexamethasone co-treated with Insulin co-treated with Indomethacin co-treated with 1-Methyl-3-isobutylxanthine] results in increased positive regulation of stem cell differentiation, in Dental Pulp, Stem Cells (PMID 34575692)
- [Colforsin co-treated with 1-Methyl-3-isobutylxanthine] results in decreased protein heterodimerization activity, in HEK293 Cells (PMID 29669941)
- [[Colforsin co-treated with 1-Methyl-3-isobutylxanthine] results in decreased protein heterodimerization activity] results in decreased stability of [PRKACB protein binds to PRKAR1A protein], in HEK293 Cells (PMID 29669941)
- [[Colforsin co-treated with 1-Methyl-3-isobutylxanthine] results in decreased protein heterodimerization activity] results in decreased stability of [PRKACB protein binds to PRKAR1B protein], in HEK293 Cells (PMID 29669941)
- [[Colforsin co-treated with 1-Methyl-3-isobutylxanthine] results in decreased protein heterodimerization activity] results in decreased stability of [PRKACB protein binds to PRKAR2A protein], in HEK293 Cells (PMID 29669941)
- [[Colforsin co-treated with 1-Methyl-3-isobutylxanthine] results in decreased protein heterodimerization activity] results in decreased stability of [PRKACB protein binds to PRKAR2B protein], in HEK293 Cells (PMID 29669941)
- [[Colforsin co-treated with 1-Methyl-3-isobutylxanthine] results in decreased protein heterodimerization activity] results in decreased stability of [PRKACB protein mutant form binds to PRKAR1A protein], in HEK293 Cells (PMID 29669941)
- [[Colforsin co-treated with 1-Methyl-3-isobutylxanthine] results in decreased protein heterodimerization activity] results in decreased stability of [PRKACB protein mutant form binds to PRKAR1B protein], in HEK293 Cells (PMID 29669941)
- [[Colforsin co-treated with 1-Methyl-3-isobutylxanthine] results in decreased protein heterodimerization activity] results in decreased stability of [PRKACB protein mutant form binds to PRKAR2A protein], in HEK293 Cells (PMID 29669941)
- [[Colforsin co-treated with 1-Methyl-3-isobutylxanthine] results in decreased protein heterodimerization activity] results in decreased stability of [PRKACB protein mutant form binds to PRKAR2B protein], in HEK293 Cells (PMID 29669941)
- 1-Methyl-3-isobutylxanthine results in increased transepithelial transport, in Caco-2 Cells (PMID 10880878)
- [1-Methyl-3-isobutylxanthine results in increased transepithelial transport] which results in increased transport of Ions, in Caco-2 Cells (PMID 10880878)
- 2-chloro-5-nitrobenzanilide inhibits the reaction [[Rosiglitazone co-treated with INS protein co-treated with 1-Methyl-3-isobutylxanthine co-treated with Glucose] results in increased triglyceride biosynthetic process], in 3T3-L1 Cells (PMID 29127035)
- 666-15 compound inhibits the reaction [[pyrachlostrobin co-treated with INS protein co-treated with 1-Methyl-3-isobutylxanthine co-treated with Glucose] results in increased triglyceride biosynthetic process], in 3T3-L1 Cells (PMID 29127035)
- 666-15 compound inhibits the reaction [[Rosiglitazone co-treated with INS protein co-treated with 1-Methyl-3-isobutylxanthine co-treated with Glucose] results in increased triglyceride biosynthetic process], in 3T3-L1 Cells (PMID 29127035)
- [pyrachlostrobin co-treated with INS protein co-treated with 1-Methyl-3-isobutylxanthine co-treated with Glucose] results in increased triglyceride biosynthetic process, in 3T3-L1 Cells (PMID 29127035)
- [Rosiglitazone co-treated with INS protein co-treated with 1-Methyl-3-isobutylxanthine co-treated with Glucose] results in increased triglyceride biosynthetic process, in 3T3-L1 Cells (PMID 29127035)
- T 0070907 inhibits the reaction [[Rosiglitazone co-treated with INS protein co-treated with 1-Methyl-3-isobutylxanthine co-treated with Glucose] results in increased triglyceride biosynthetic process], in 3T3-L1 Cells (PMID 29127035)
